# Zidovudine Action Pathway (SMP0000747, PW000724)

Organism: Homo sapiens
Category: Metabolite Pathway / Drug Action

## Steps
1. Adenosine triphosphate => Pyrophosphate + Adenosine monophosphate; in Nucleus
2. Zidovudine => Zidovudine 5'-Triphosphate

## Metabolites
Adenosine monophosphate; Adenosine triphosphate; Pyrophosphate; Zidovudine; Zidovudine 5'-Triphosphate

## Summary
The discovery of AIDS prompted the search for agents that block the HIV replication process. Zidovudine (AZT) is a nucleoside analogue of thymidine, and was shown to reduce considerably the mortality of patients with AIDS. Zidovudine is toxic to the hemtopoietic system, causing anemia and neutropenia. It is clear, however, that disease progression can occur during continued administration of zidovudine. Moreover, zidovudine is not effective in treating Kaposi sarcoma, a common complication of HIV infection. Zidovudine therapy is also associated with a high incidence of toxicity, primarily bone marrow suppression, that requires dosage reduction or discontinuation of the therapy.

## References
PMID 8598838